# RC3H2 (ring finger and CCCH-type domains 2)

Organism: Homo sapiens
Source: CollecTRI2
Regulator class: DNA-binding transcription factor
Content: signed links from curated resources and from text mining of abstracts (ExTRI2); counts in brackets are statements of an increase or a decrease

Activated targets (5):
- EZH2 (enhancer of zeste 2 polycomb repressive complex 2 subunit): ExTRI2; PMID 32163895
- TNF (tumor necrosis factor): ExTRI2; PMID 34345214
- PTGS2 (prostaglandin-endoperoxide synthase 2): ExTRI2; PMID 34345214
- PLCD3 (phospholipase C delta 3): ExTRI2; PMID 22723964
- IL6 (interleukin 6): ExTRI2; PMID 34345214

Repressed targets (7):
- EDN1 (endothelin 1): ExTRI2; PMID 34345214
- ENG (endoglin): ExTRI2; PMID 34345214
- ICOS (inducible T cell costimulator): ExTRI2; PMID 23550652, 23583643, 34471108
- MAP3K5 (mitogen-activated protein kinase kinase kinase 5): ExTRI2; PMID 24448648
- MAPK8 (mitogen-activated protein kinase 8): ExTRI2; PMID 24448648
- PDGFC (platelet derived growth factor C): ExTRI2; PMID 34345214
- VEGFB (vascular endothelial growth factor B): ExTRI2; PMID 34345214

Targets with no sign in the literature, given a negative sign by the database's default rules (1):
- TNFRSF4 (TNF receptor superfamily member 4): ExTRI2; PMID 23550652
